MNXR204157: reaction in the MetaNetX namespace

Reaction: UDP (MNXM1102128) + Lc4Cer (MNXM1563978) = UDP-alpha-D-galactose (MNXM1104754) + N-acetyl-beta-D-glucosaminyl-(1->3)-beta-D-galactosyl-(1->4)-beta-D-glucosylceramide (MNXM1563886)
Not balanced or not checked.
Compounds:
- UDP (MNXM1102128; chebi:58223), C9H11N2O12P2, charge -3, SMILES O=C1C=CN([C@@H]2O[C@H](COP(=O)([O-])OP(=O)([O-])[O-])[C@@H](O)[C@H]2O)C(=O)N1
- Lc4Cer (MNXM1563978; vmhM:galacglcgalgluside_hs), C45H79N2O23*, charge 0, SMILES [*]C(=O)N[C@@H](CO[C@@H]1O[C@H](CO)[C@@H](O[C@@H]2O[C@H](CO)[C@H](O)[C@H](O[C@@H]3O[C@H](CO)[C@@H](O)[C@H](O[C@@H]4O[C@H](CO)[C@H](O)[C@H](O)[C@H]4O)[C@H]3NC(C)=O)[C@H]2O)[C@H](O)[C@H]1O)[C@H](O)/C=C/CCCCCCCCCCCCC
- UDP-alpha-D-galactose (MNXM1104754; chebi:66914), C15H22N2O17P2, charge -2, SMILES O=C1C=CN([C@@H]2O[C@H](COP(=O)([O-])OP(=O)([O-])O[C@H]3O[C@H](CO)[C@H](O)[C@H](O)[C@H]3O)[C@@H](O)[C@H]2O)C(=O)N1
- N-acetyl-beta-D-glucosaminyl-(1->3)-beta-D-galactosyl-(1->4)-beta-D-glucosylceramide (MNXM1563886; vmhM:acglcgalgluside_hs), C39H69N2O18*, charge 0, SMILES [*]C(=O)N[C@@H](CO[C@@H]1O[C@H](CO)[C@@H](O[C@@H]2O[C@H](CO)[C@H](O)[C@H](O[C@@H]3O[C@H](CO)[C@@H](O)[C@H](O)[C@H]3NC(C)=O)[C@H]2O)[C@H](O)[C@H]1O)[C@H](O)/C=C/CCCCCCCCCCCCC

The same reaction in each source database:
- VMH AGGGCGT: UDP-D-galactose(2-) + N-acetyl-beta-D-glucosaminyl-(1->3)-beta-D-galactosyl-(1->4)-beta-D-glucosylceramide => h + UDP + Lc4Cer
- VMH B3GALTg: UDP-D-galactose(2-) + N-acetyl-beta-D-glucosaminyl-(1->3)-beta-D-galactosyl-(1->4)-beta-D-glucosylceramide => h + UDP + Lc4Cer
- VMH HMR_0860: UDP-D-galactose(2-) + N-acetyl-beta-D-glucosaminyl-(1->3)-beta-D-galactosyl-(1->4)-beta-D-glucosylceramide => h + UDP + Lc4Cer
